A lipid-related gene of Rattus norvegicus (LIPID MAPS Proteome Database).

Summary: thioesterase; involved in conversion of dimethylnonanoyl-CoA and dimethylheptanoyl-CoA into 4,8-dimethylnonanoic acid plus CoASH [RGD, Feb 2006]
KEGG pathways: Metabolic pathways; Peroxisome; Primary bile acid biosynthesis
Reactome pathways: alpha-linolenic acid (ALA) metabolism; alpha-linolenic (omega3) and linoleic (omega6) acid metabolism; Beta-oxidation of pristanoyl-CoA; Beta-oxidation of very long chain fatty acids; Bile acid and bile salt metabolism; Metabolism; Metabolism of lipids and lipoproteins; Peroxisomal lipid metabolism; Synthesis of bile acids and bile salts; Synthesis of bile acids and bile salts via 7alpha-hydroxycholesterol
GO function: medium-chain acyl-CoA hydrolase activity (IEA); palmitoyl-CoA hydrolase activity (IEA)
GO process: acyl-CoA metabolic process (IEA); dicarboxylic acid catabolic process (IEA); peroxisome fission (IEA)
GO component: mitochondrion (IEA); peroxisomal matrix (IEA)
Domains: Acyl-CoA thioesterase; HotDog domain

Together, these records describe Acot8, acyl-CoA thioesterase 8 (Rattus norvegicus).